Lmo1 (MGI:MGI:102812)
Organism: Mus musculus
Type: Gene Ontology causal activity model

Annotated activities:
- Lmo1 acts causally upstream of or within negative regulation of transcription by RNA polymerase II [genetic interaction: PMID 10373552]
- Lmo1 acts causally upstream of or within positive regulation of transcription by RNA polymerase II [genetic interaction: PMID 9819382]
- Lmo1 acts causally upstream of or within regulation of T cell homeostatic proliferation [direct assay: PMID 1508213]
- Lmo1 has protein binding; input Tal1 [physical interaction: PMID 19323994]